Heterocyclic Compounds
Sus scrofa, Comparative Toxicogenomics Database, MeSH D006571

Heterocyclic Compounds results in decreased activity of protein:
- NFE2L2 (PMID 35489465)

Interactions in context:
- [Heterocyclic Compounds results in decreased activity of NFE2L2 protein] inhibits the reaction [Proanthocyanidins inhibits the reaction [Zearalenone results in decreased expression of HMOX1 mRNA]] (PMID 35489465)
- [Heterocyclic Compounds results in decreased activity of NFE2L2 protein] inhibits the reaction [Proanthocyanidins inhibits the reaction [Zearalenone results in decreased expression of HMOX1 protein]] (PMID 35489465)
- [Heterocyclic Compounds results in decreased activity of NFE2L2 protein] inhibits the reaction [Proanthocyanidins inhibits the reaction [Zearalenone results in decreased expression of NFE2L2 mRNA]] (PMID 35489465, 35489465)
- [Heterocyclic Compounds results in decreased activity of NFE2L2 protein] inhibits the reaction [Proanthocyanidins inhibits the reaction [Zearalenone results in decreased expression of NFE2L2 protein]] (PMID 35489465)
- [Heterocyclic Compounds results in decreased activity of NFE2L2 protein] inhibits the reaction [Proanthocyanidins inhibits the reaction [Zearalenone results in decreased expression of NQO1 mRNA]] (PMID 35489465)
- [Heterocyclic Compounds results in decreased activity of NFE2L2 protein] inhibits the reaction [Proanthocyanidins inhibits the reaction [Zearalenone results in decreased expression of NQO1 protein]] (PMID 35489465)

Effects on cell and tissue processes:
- [Heterocyclic Compounds results in decreased activity of NFE2L2 protein] inhibits the reaction [Proanthocyanidins inhibits the reaction [Zearalenone results in decreased cell redox homeostasis]], in Testis, Cells, Cultured (PMID 35489465)
- [Heterocyclic Compounds results in decreased activity of NFE2L2 protein] inhibits the reaction [Proanthocyanidins inhibits the reaction [[Zearalenone results in decreased cell redox homeostasis] which results in decreased abundance of Antioxidants]], in Testis, Cells, Cultured (PMID 35489465)
- [Heterocyclic Compounds results in decreased activity of NFE2L2 protein] inhibits the reaction [Proanthocyanidins inhibits the reaction [Zearalenone results in increased positive regulation of apoptotic process]], in Testis, Cells, Cultured (PMID 35489465)
- [Heterocyclic Compounds results in decreased activity of NFE2L2 protein] inhibits the reaction [Proanthocyanidins inhibits the reaction [Zearalenone results in increased positive regulation of cellular response to oxidative stress]], in Testis, Cells, Cultured (PMID 35489465)
